Equation: S-methyl-5'-thioadenosine + H2O = 5-(methylsulfanyl)-D-ribose + adenine
Left side:
- S-methyl-5'-thioadenosine [5'-S-methyl-5'-thioadenosine]: CHEBI:17509; formula C11H15N5O3S, charge 0; SMILES CSC[C@H]1O[C@@H](n2cnc3c(N)ncnc32)[C@H](O)[C@@H]1O
- H2O [water]: CHEBI:15377; formula H2O, charge 0; SMILES O
Right side:
- 5-(methylsulfanyl)-D-ribose [S-methyl-5-thio-D-ribofuranose]: CHEBI:78440; formula C6H12O4S, charge 0; SMILES CSC[C@H]1OC(O)[C@H](O)[C@@H]1O
- adenine: CHEBI:16708; formula C5H5N5, charge 0; SMILES Nc1ncnc2[nH]cnc12
Reaction SMILES (left to right): CSC[C@H]1O[C@@H](N2C=NC3=C2N=CN=C3N)[C@H](O)[C@@H]1O.[H]O[H]>>CSC[C@H]1OC(O)[C@H](O)[C@@H]1O.NC1=C2N=CNC2=NC=N1
Status: approved, chemically balanced.

Enzymes curated in Swiss-Prot (195 proteins, 194 organisms):
- Arabidopsis thaliana (Mouse-ear cress): MTN2 (Q7XA67; physiological direction left-to-right; experimental; PMID:18342331, PMID:19249293); MTN1 (Q9T0I8; physiological direction left-to-right; experimental; PMID:18342331, PMID:19249293)
- Campylobacter jejuni subsp. jejuni serotype O:2 (strain ATCC 700819 / NCTC 11168): pfs (Q0PC20; experimental; PMID:21489995)
- Escherichia coli (strain K12): mtnN (P0AF12; experimental; PMID:16101288, PMID:3911944)
- Escherichia coli O45:K1 (strain S88 / ExPEC): mtnN (B7MBE2; physiological direction left-to-right; experimental; PMID:31950558)
- Helicobacter pylori (strain ATCC 700392 / 26695) (Campylobacter pylori): mtnN (O24915; experimental; PMID:21098241, PMID:24083939)
- Helicobacter pylori (strain J99 / ATCC 700824) (Campylobacter pylori J99): mtnN (Q9ZMY2; experimental; PMID:20954236, PMID:22891633)
- Klebsiella pneumoniae: mtnN (Q9R4A1; experimental; PMID:8694776)
- Actinobacillus pleuropneumoniae serotype 3 (strain JL03): mtnN (B0BRW3; by sequence model)
- Actinobacillus pleuropneumoniae serotype 5b (strain L20): mtnN (A3N2T5; by sequence model)
- Actinobacillus pleuropneumoniae serotype 7 (strain AP76): mtnN (B3H2N4; by sequence model)
- Actinobacillus succinogenes (strain ATCC 55618 / DSM 22257 / CCUG 43843 / 130Z): mtnN (A6VPH1; by sequence model)
- Aeromonas hydrophila subsp. hydrophila (strain ATCC 7966 / DSM 30187 / BCRC 13018 / CCUG 14551 / JCM 1027 / KCTC 2358 / NCIMB 9240 / NCTC 8049): mtnN (A0KIZ1; by sequence model)
- Aeromonas salmonicida (strain A449): mtnN (A4SP53; by sequence model)
- Aliivibrio fischeri (Vibrio fischeri): mtnN (A1IGA8; by sequence model)
- Aliivibrio fischeri (strain ATCC 700601 / ES114) (Vibrio fischeri): mtnN (Q5E2X3; by sequence model)
- Aliivibrio fischeri (strain MJ11) (Vibrio fischeri): mtnN (B5FAL1; by sequence model)
- Aliivibrio salmonicida (strain LFI1238) (Vibrio salmonicida (strain LFI1238)): mtnN (B6EKZ7; by sequence model)
- Anoxybacillus flavithermus (strain DSM 21510 / WK1): mtnN (B7GIU7; by sequence model)
- Bacillus anthracis: mtnN (Q81LL4; by sequence model)
- Bacillus anthracis (strain A0248): mtnN (C3P964; by sequence model)
- Bacillus anthracis (strain CDC 684 / NRRL 3495): mtnN (C3L5Y0; by sequence model)
- Bacillus cereus (strain 03BB102): mtnN (C1ESR9; by sequence model)
- Bacillus cereus (strain AH187): mtnN (B7HQD2; by sequence model)
- Bacillus cereus (strain AH820): mtnN (B7JP64; by sequence model)
- Bacillus cereus (strain ATCC 10987 / NRS 248): mtnN (Q730G0; by sequence model)
- Bacillus cereus (strain ATCC 14579 / DSM 31 / CCUG 7414 / JCM 2152 / NBRC 15305 / NCIMB 9373 / NCTC 2599 / NRRL B-3711): mtnN (Q812S1; by sequence model)
- Bacillus cereus (strain B4264): mtnN (B7HE08; by sequence model)
- Bacillus cereus (strain G9842): mtnN (B7IYM7; by sequence model)
- Bacillus cereus (strain ZK / E33L): mtnN (Q634H0; by sequence model)
- Bacillus cytotoxicus (strain DSM 22905 / CIP 110041 / 391-98 / NVH 391-98): mtnN (A7GT52; by sequence model)
- Bacillus licheniformis (strain ATCC 14580 / DSM 13 / JCM 2505 / CCUG 7422 / NBRC 12200 / NCIMB 9375 / NCTC 10341 / NRRL NRS-1264 / Gibson 46): mtnN (Q65GT9; by sequence model)
- Bacillus mycoides (strain KBAB4) (Bacillus weihenstephanensis): mtnN (A9VHZ5; by sequence model)
- Bacillus pumilus (strain SAFR-032): mtnN (A8FFL1; by sequence model)
- Bacillus subtilis (strain 168): mtnN (O32028; by sequence model)
- Bacillus thuringiensis (strain Al Hakam): mtnN (A0RIY7; by sequence model)
- Bacillus thuringiensis subsp. konkukian (strain 97-27): mtnN (Q6HDF1; by sequence model)
- Bacillus velezensis (strain DSM 23117 / BGSC 10A6 / LMG 26770 / FZB42) (Bacillus amyloliquefaciens subsp. plantarum): mtnN (A7Z721; by sequence model)
- Baumannia cicadellinicola subsp. Homalodisca coagulata: mtnN (Q1LTN6; by sequence model)
- Buchnera aphidicola subsp. Acyrthosiphon pisum (strain 5A): mtnN (B8D909; by sequence model)
- Buchnera aphidicola subsp. Acyrthosiphon pisum (strain APS) (Acyrthosiphon pisum symbiotic bacterium): mtnN (P57306; by sequence model)
- Buchnera aphidicola subsp. Acyrthosiphon pisum (strain Tuc7): mtnN (B8D7B4; by sequence model)
- Buchnera aphidicola subsp. Baizongia pistaciae (strain Bp): mtnN (Q89AQ7; by sequence model)
- Buchnera aphidicola subsp. Schizaphis graminum (strain Sg): mtnN (O51931; by sequence model)
- Chromohalobacter israelensis (strain ATCC BAA-138 / DSM 3043 / CIP 106854 / NCIMB 13768 / 1H11) (Chromohalobacter salexigens): mtnN (Q1QVV7; by sequence model)
- Citrobacter koseri (strain ATCC BAA-895 / CDC 4225-83 / SGSC4696): mtnN (A8ALC9; by sequence model)
- Colwellia psychrerythraea (strain 34H / ATCC BAA-681) (Vibrio psychroerythus): mtnN (Q47UY5; by sequence model)
- Cronobacter sakazakii (strain ATCC BAA-894) (Enterobacter sakazakii): mtnN (A7MGS5; by sequence model)
- Desulfotalea psychrophila (strain LSv54 / DSM 12343): mtnN (Q6AQW7; by sequence model)
- Edwardsiella ictaluri (strain 93-146): mtnN (C5BAP4; by sequence model)
- Enterobacter sp. (strain 638): mtnN (A4W6Q6; by sequence model)
- Erwinia tasmaniensis (strain DSM 17950 / CFBP 7177 / CIP 109463 / NCPPB 4357 / Et1/99): mtnN (B2VE28; by sequence model)
- Escherichia coli (strain 55989 / EAEC): mtnN (B7LGM1; by sequence model)
- Escherichia coli (strain ATCC 8739 / DSM 1576 / NBRC 3972 / NCIMB 8545 / WDCM 00012 / Crooks): mtnN (B1IQI1; by sequence model)
- Escherichia coli (strain K12 / DH10B): mtnN (B1XD29; by sequence model)
- Escherichia coli (strain K12 / MC4100 / BW2952): mtnN (C4ZRQ2; by sequence model)
- Escherichia coli (strain SE11): mtnN (B6HZD5; by sequence model)
- Escherichia coli (strain SMS-3-5 / SECEC): mtnN (B1LGW2; by sequence model)
- Escherichia coli (strain UTI89 / UPEC): mtnN (Q1RG29; by sequence model)
- Escherichia coli O127:H6 (strain E2348/69 / EPEC): mtnN (B7UIK6; by sequence model)
- Escherichia coli O139:H28 (strain E24377A / ETEC): mtnN (A7ZHQ1; by sequence model)
- Escherichia coli O157:H7: mtnN (P0AF14; by sequence model)
- Escherichia coli O157:H7 (strain EC4115 / EHEC): mtnN (B5Z0D9; by sequence model)
- Escherichia coli O17:K52:H18 (strain UMN026 / ExPEC): mtnN (B7N828; by sequence model)
- Escherichia coli O1:K1 / APEC: mtnN (A1A7K5; by sequence model)
- Escherichia coli O6:H1 (strain CFT073 / ATCC 700928 / UPEC): mtnN (P0AF13; by sequence model)
- Escherichia coli O6:K15:H31 (strain 536 / UPEC): mtnN (Q0TLH2; by sequence model)
- Escherichia coli O7:K1 (strain IAI39 / ExPEC): mtnN (B7NIC2; by sequence model)
- Escherichia coli O8 (strain IAI1): mtnN (B7M1A0; by sequence model)
- Escherichia coli O81 (strain ED1a): mtnN (B7MP21; by sequence model)
- Escherichia coli O9:H4 (strain HS): mtnN (A7ZWA7; by sequence model)
- Escherichia fergusonii (strain ATCC 35469 / DSM 13698 / CCUG 18766 / IAM 14443 / JCM 21226 / LMG 7866 / NBRC 102419 / NCTC 12128 / CDC 0568-73): mtnN (B7LWC0; by sequence model)
- Exiguobacterium artemiae (strain DSM 17290 / CCUG 55495 / CIP 109462 / JCM 13490 / 255-15) (Exiguobacterium sibiricum): mtnN (B1YJD6; by sequence model)
- Exiguobacterium sp. (strain ATCC BAA-1283 / AT1b): mtnN (C4L559; by sequence model)
- Geobacillus kaustophilus (strain HTA426): mtnN (Q5KWV9; by sequence model)
- Geobacillus sp. (strain WCH70): mtnN (C5D4X9; by sequence model)
- Geobacillus thermodenitrificans (strain NG80-2): mtnN (A4IR66; by sequence model)
- Glaesserella parasuis serovar 5 (strain SH0165) (Haemophilus parasuis): mtnN (B8F704; by sequence model)
- Haemophilus ducreyi (strain 35000HP / ATCC 700724): mtnN (Q7VKK0; by sequence model)
- Haemophilus influenzae (strain 86-028NP): mtnN (Q4QL83; by sequence model)
- Haemophilus influenzae (strain ATCC 51907 / DSM 11121 / KW20 / Rd): mtnN (P45113; by sequence model)
- Haemophilus influenzae (strain PittEE): mtnN (A5UCP4; by sequence model)
- Haemophilus influenzae (strain PittGG): mtnN (A5UIX8; by sequence model)
- Halalkalibacterium halodurans (strain ATCC BAA-125 / DSM 18197 / FERM 7344 / JCM 9153 / C-125) (Bacillus halodurans): mtnN (Q9KDD4; by sequence model)
- Hamiltonella defensa subsp. Acyrthosiphon pisum (strain 5AT): mtnN (C4K6C1; by sequence model)
- Histophilus somni (strain 129Pt) (Haemophilus somnus): mtnN (Q0I5K4; by sequence model)
- Histophilus somni (strain 2336) (Haemophilus somnus): mtnN (B0URX4; by sequence model)
- Hydrogenovibrio crunogenus (strain DSM 25203 / XCL-2) (Thiomicrospira crunogena): mtnN (Q31DQ5; by sequence model)
- Klebsiella pneumoniae subsp. pneumoniae (strain ATCC 700721 / MGH 78578): mtnN (A6T4W3; by sequence model)
- Klebsiella variicola (strain 342) (Klebsiella pneumoniae): mtnN (B5Y1L0; by sequence model)
- Listeria innocua serovar 6a (strain ATCC BAA-680 / CLIP 11262): mtnN (Q92BL9; by sequence model)
- Listeria monocytogenes serotype 4a (strain HCC23): mtnN (B8DE17; by sequence model)
- Listeria monocytogenes serotype 4b (strain CLIP80459): mtnN (C1KVE1; by sequence model)
- Listeria monocytogenes serotype 4b (strain F2365): mtnN (Q71ZH6; by sequence model)
- Listeria monocytogenes serovar 1/2a (strain ATCC BAA-679 / EGD-e): mtnN (Q8Y729; by sequence model)
- Listeria welshimeri serovar 6b (strain ATCC 35897 / DSM 20650 / CCUG 15529 / CIP 8149 / NCTC 11857 / SLCC 5334 / V8): mtnN (A0AIU3; by sequence model)
- Lysinibacillus sphaericus (strain C3-41): mtnN (B1HUJ1; by sequence model)
- Mannheimia succiniciproducens (strain KCTC 0769BP / MBEL55E): mtnN (Q65SB6; by sequence model)
- Maridesulfovibrio salexigens (strain ATCC 14822 / DSM 2638 / NCIMB 8403 / VKM B-1763) (Desulfovibrio salexigens): mtnN (C6BU87; by sequence model)
- Marinomonas sp. (strain MWYL1): mtnN (A6W3C9; by sequence model)
- Mycobacterium bovis (strain ATCC BAA-935 / AF2122/97): mtnN (P67657; by similarity)
- Mycobacterium tuberculosis (strain ATCC 25618 / H37Rv): mtnN (P9WJM3; by similarity)
- Mycobacterium tuberculosis (strain CDC 1551 / Oshkosh): mtnN (P9WJM2; by similarity)
- Oceanobacillus iheyensis (strain DSM 14371 / CIP 107618 / JCM 11309 / KCTC 3954 / HTE831): mtnN (Q8EPT8; by sequence model)
- Pasteurella multocida (strain Pm70): mtnN (Q9CP62; by sequence model)
- Pectobacterium atrosepticum (strain SCRI 1043 / ATCC BAA-672) (Erwinia carotovora subsp. atroseptica): mtnN (Q6D1Z4; by sequence model)
- Pectobacterium carotovorum subsp. carotovorum (strain PC1): mtnN (C6DC27; by sequence model)
- Photobacterium profundum (strain SS9): mtnN (Q6LUR4; by sequence model)
- Photorhabdus laumondii subsp. laumondii (strain DSM 15139 / CIP 105565 / TT01) (Photorhabdus luminescens subsp. laumondii): mtnN (Q7N841; by sequence model)
- Proteus mirabilis (strain HI4320): mtnN (B4EUF0; by sequence model)
- Pseudoalteromonas translucida (strain TAC 125): mtnN (Q3ILJ7; by sequence model)
- Psychromonas ingrahamii (strain DSM 17664 / CCUG 51855 / 37): mtnN (A1STE7; by sequence model)
- Salmonella agona (strain SL483): mtnN (B5F8S1; by sequence model)
- Salmonella arizonae (strain ATCC BAA-731 / CDC346-86 / RSK2980): mtnN (A9MPK2; by sequence model)
- Salmonella choleraesuis (strain SC-B67): mtnN (Q57T48; by sequence model)
- Salmonella dublin (strain CT_02021853): mtnN (B5FJ06; by sequence model)
- Salmonella enteritidis PT4 (strain P125109): mtnN (B5R3H1; by sequence model)
- Salmonella gallinarum (strain 287/91 / NCTC 13346): mtnN (B5RHE5; by sequence model)
- Salmonella heidelberg (strain SL476): mtnN (B4TK35; by sequence model)
- Salmonella newport (strain SL254): mtnN (B4SUY9; by sequence model)
- Salmonella paratyphi A (strain AKU_12601): mtnN (B5BL87; by sequence model)
- Salmonella paratyphi A (strain ATCC 9150 / SARB42): mtnN (Q5PD46; by sequence model)
- Salmonella paratyphi B (strain ATCC BAA-1250 / SPB7): mtnN (A9N0Q5; by sequence model)
- Salmonella paratyphi C (strain RKS4594): mtnN (C0Q5S0; by sequence model)
- Salmonella schwarzengrund (strain CVM19633): mtnN (B4TXR1; by sequence model)
- Salmonella typhi: mtnN (P60216; by sequence model)
- Salmonella typhimurium (strain LT2 / SGSC1412 / ATCC 700720): mtnN (P60217; by sequence model)
- Serratia proteamaculans (strain 568): mtnN (A8G9V3; by sequence model)
- Shewanella amazonensis (strain ATCC BAA-1098 / SB2B): mtnN (A1S3V6; by sequence model)
- Shewanella baltica (strain OS155 / ATCC BAA-1091): mtnN (A3D1T1; by sequence model)
- Shewanella baltica (strain OS185): mtnN (A6WKN2; by sequence model)
- Shewanella baltica (strain OS195): mtnN (A9L5L1; by sequence model)
- Shewanella baltica (strain OS223): mtnN (B8EBS7; by sequence model)
- Shewanella denitrificans (strain OS217 / ATCC BAA-1090 / DSM 15013): mtnN (Q12KE6; by sequence model)
- Shewanella frigidimarina (strain NCIMB 400): mtnN (Q07YV9; by sequence model)
- Shewanella halifaxensis (strain HAW-EB4): mtnN (B0TIS5; by sequence model)
- Shewanella loihica (strain ATCC BAA-1088 / PV-4): mtnN (A3QBQ0; by sequence model)
- Shewanella oneidensis (strain ATCC 700550 / JCM 31522 / CIP 106686 / LMG 19005 / NCIMB 14063 / MR-1): mtnN (Q8EHA7; by sequence model)
- Shewanella pealeana (strain ATCC 700345 / ANG-SQ1): mtnN (A8H191; by sequence model)
- Shewanella piezotolerans (strain WP3 / JCM 13877): mtnN (B8CQP2; by sequence model)
- Shewanella putrefaciens (strain CN-32 / ATCC BAA-453): mtnN (A4Y4H9; by sequence model)
- Shewanella sediminis (strain HAW-EB3): mtnN (A8FSA3; by sequence model)
- Shewanella sp. (strain ANA-3): mtnN (A0KZQ7; by sequence model)
- Shewanella sp. (strain MR-4): mtnN (Q0HG72; by sequence model)
- Shewanella sp. (strain MR-7): mtnN (Q0HSG5; by sequence model)
- Shewanella sp. (strain W3-18-1): mtnN (A1RMF2; by sequence model)
- Shewanella woodyi (strain ATCC 51908 / MS32): mtnN (B1KI32; by sequence model)
- Shigella boydii serotype 18 (strain CDC 3083-94 / BS512): mtnN (B2U303; by sequence model)
- Shigella boydii serotype 4 (strain Sb227): mtnN (Q325Y0; by sequence model)
- Shigella dysenteriae serotype 1 (strain Sd197): mtnN (Q32JU9; by sequence model)
- Shigella flexneri: mtnN (P0AF15; by sequence model)
- Shigella flexneri serotype 5b (strain 8401): mtnN (Q0T847; by sequence model)
- Shigella sonnei (strain Ss046): mtnN (Q3Z5J8; by sequence model)
- Shouchella clausii (strain KSM-K16) (Alkalihalobacillus clausii): mtnN (Q5WHL7; by sequence model)
- Sodalis glossinidius (strain morsitans): mtnN (Q2NVP7; by sequence model)
- Staphylococcus aureus (strain COL): mtnN (Q5HFG2; by sequence model)
- Staphylococcus aureus (strain JH1): mtnN (A6U271; by sequence model)
- Staphylococcus aureus (strain JH9): mtnN (A5ITC6; by sequence model)
- Staphylococcus aureus (strain MRSA252): mtnN (Q6GGA2; by sequence model)
- Staphylococcus aureus (strain MSSA476): mtnN (Q6G8W9; by sequence model)
- Staphylococcus aureus (strain MW2): mtnN (Q7A0R5; by sequence model)
- Staphylococcus aureus (strain Mu3 / ATCC 700698): mtnN (A7X306; by sequence model)
- Staphylococcus aureus (strain Mu50 / ATCC 700699): mtnN (Q99TQ0; by sequence model)
- Staphylococcus aureus (strain N315): mtnN (Q7A5B0; by sequence model)
- Staphylococcus aureus (strain NCTC 8325 / PS 47): mtnN (Q2FXX8; by sequence model)
- Staphylococcus aureus (strain Newman): mtnN (A6QHE1; by sequence model)
- Staphylococcus aureus (strain USA300 / TCH1516): mtnN (A8Z4D8; by sequence model)
- Staphylococcus aureus (strain USA300): mtnN (Q2FGC5; by sequence model)
- Staphylococcus aureus (strain bovine RF122 / ET3-1): mtnN (Q2YT29; by sequence model)
- Staphylococcus carnosus (strain TM300): mtnN (B9DNJ2; by sequence model)
- Staphylococcus epidermidis (strain ATCC 12228 / FDA PCI 1200): mtnN (Q8CP08; by sequence model)
- Staphylococcus epidermidis (strain ATCC 35984 / DSM 28319 / BCRC 17069 / CCUG 31568 / BM 3577 / RP62A): mtnN (Q5HNU8; by sequence model)
- Staphylococcus haemolyticus (strain JCSC1435): mtnN (Q4L6V0; by sequence model)
- Staphylococcus saprophyticus subsp. saprophyticus (strain ATCC 15305 / DSM 20229 / NCIMB 8711 / NCTC 7292 / S-41): mtnN (Q49Y40; by sequence model)
- Thermotoga maritima (strain ATCC 43589 / DSM 3109 / JCM 10099 / NBRC 100826 / MSB8): mtnN (Q9X0L3; by similarity)
- Tolumonas auensis (strain DSM 9187 / NBRC 110442 / TA 4): mtnN (C4LAP0; by sequence model)
- Treponema pallidum (strain DSM 117211 / Nichols): mtnN (P96122; by similarity)
- Vibrio atlanticus (strain LGP32) (Vibrio splendidus (strain Mel32)): mtnN (B7VJ21; by sequence model)
- Vibrio campbellii (strain ATCC BAA-1116): mtnN (A7MXP2; by sequence model)
- Vibrio cholerae serotype O1 (strain ATCC 39315 / El Tor Inaba N16961): mtnN (Q9KPI8; by sequence model)
- Vibrio cholerae serotype O1 (strain ATCC 39541 / Classical Ogawa 395 / O395): mtnN (A5F5R2; by sequence model)
- Vibrio cholerae serotype O1 (strain M66-2): mtnN (C3LQF1; by sequence model)
- Vibrio parahaemolyticus serotype O3:K6 (strain RIMD 2210633): mtnN (Q87SE5; by sequence model)
- Vibrio vulnificus (strain CMCP6): mtnN (Q8DEM9; by sequence model)
- Vibrio vulnificus (strain YJ016): mtnN (Q7MNT0; by sequence model)
- Yersinia enterocolitica serotype O:8 / biotype 1B (strain NCTC 13174 / 8081): mtnN (A1JJQ6; by sequence model)
- Yersinia pestis: mtnN (Q7CKD4; by sequence model)
- Yersinia pestis (strain Pestoides F): mtnN (A4TPX2; by sequence model)
- Yersinia pestis bv. Antiqua (strain Angola): mtnN (A9R1E0; by sequence model)
- Yersinia pestis bv. Antiqua (strain Antiqua): mtnN (Q1C3X7; by sequence model)
- Yersinia pestis bv. Antiqua (strain Nepal516): mtnN (Q1CLU1; by sequence model)
- Yersinia pseudotuberculosis serotype I (strain IP32953): mtnN (Q66EE6; by sequence model)
- Yersinia pseudotuberculosis serotype IB (strain PB1/+): mtnN (B2K553; by sequence model)
- Yersinia pseudotuberculosis serotype O:1b (strain IP 31758): mtnN (A7FM04; by sequence model)
- Yersinia pseudotuberculosis serotype O:3 (strain YPIII): mtnN (B1JK17; by sequence model)

Literature: PMID:31669585, PMID:18342331, PMID:3911944, PMID:6783408, PMID:19249293, PMID:28862845, PMID:31274299, PMID:17339651

Enzyme classification: EC 3.2.2.16, methylthioadenosine nucleosidase; EC 3.2.2.9, adenosylhomocysteine nucleosidase
Gene Ontology function: GO:0008930 methylthioadenosine nucleosidase activity
Cross-references: EcoCyc METHYLTHIOADENOSINE-NUCLEOSIDASE-RXN; MetaCyc METHYLTHIOADENOSINE-NUCLEOSIDASE-RXN; KEGG R01401
Rhea entry RHEA:13617.
